# Acromicric Dysplasia
Organism: Homo sapiens
Source: DisGeNet, disease

Members (5):
- ADAMTSL2, FBN1, LTBP3, SMAD2, TGFB1